MNXR199608: reaction in the MetaNetX namespace

Reaction: UDP + diglucosylarchaeol + H(+) = UDP-alpha-D-glucose + monoglucosylarchaeol
Mass and charge balanced.
Compounds:
- UDP (MNXM1102128; chebi:58223), C9H11N2O12P2, charge -3, SMILES O=C1C=CN([C@@H]2O[C@H](COP(=O)([O-])OP(=O)([O-])[O-])[C@@H](O)[C@H]2O)C(=O)N1
- diglucosylarchaeol (MNXM1559635; metacycM:CPD-25352), C55H108O13, charge 0, SMILES CC(C)CCC[C@@H](C)CCC[C@@H](C)CCC[C@@H](C)CCOC[C@@H](CO[C@@H]1O[C@H](CO[C@@H]2O[C@H](CO)[C@@H](O)[C@H](O)[C@H]2O)[C@@H](O)[C@H](O)[C@H]1O)OCC[C@H](C)CCC[C@H](C)CCC[C@H](C)CCCC(C)C
- H(+) (MNXM1; mnx:PROTON), H, charge 1, SMILES [H+]
- UDP-alpha-D-glucose (MNXM1364019; chebi:58885), C15H22N2O17P2, charge -2, SMILES O=C1C=CN([C@@H]2O[C@H](COP(=O)([O-])OP(=O)([O-])O[C@H]3O[C@H](CO)[C@@H](O)[C@H](O)[C@H]3O)[C@@H](O)[C@H]2O)C(=O)N1
- monoglucosylarchaeol (MNXM1559634; metacycM:CPD-25351), C49H98O8, charge 0, SMILES CC(C)CCC[C@@H](C)CCC[C@@H](C)CCC[C@@H](C)CCOC[C@@H](CO[C@@H]1O[C@H](CO)[C@@H](O)[C@H](O)[C@H]1O)OCC[C@H](C)CCC[C@H](C)CCC[C@H](C)CCCC(C)C
EC numbers: 2.4.1

The same reaction in each source database:
- MetaCyc RXN-22873: UDP-alpha-D-glucose + monoglucosylarchaeol => diglucosylarchaeol + UDP + H+
